MNXR181767: aldehyde dehydrogenase [NAD(P)+]

Reaction: (9Z,12Z,15Z)-octadeca-9,12,15-trien-6-ynoic acid + NADPH = NADP(+) + cis-9-octadecenal + H2O
Not balanced or not checked.
EC numbers: 1.2.1.5 (aldehyde dehydrogenase [NAD(P)(+)])

The same reaction in each source database:
- ModelSEED rxn36450 (aldehyde dehydrogenase [NAD(P)+]; ALDEHYDE-DEHYDROGENASE-NADORNOP+-RXN.c.metaexp.CPD-12654_CPD-12667_NADP_NADPH; ALDH; aldehyde:NAD(P)+ oxidoreductase): H2O + NADP + 9-octadecenal = NADPH + 10 H+ + 9,12,15-(Z,Z,Z)-octadecatrien-6-ynoate
